# PTS system, mannitol-specific II component
KEGG module M00274
Type: Structural complex Pathway ko00051 ko02060 Brite ko02000 Reference module
This entry has been withdrawn from the current release.

Required orthologs, block by block
Step 1: complex of mannitol PTS system EIIA component (cmtB, K02798) + K02799 (K02799) + mannitol PTS system EIICBA or EIICB component (mtlA, cmtA, K02800) Genes: E. coli cmtB, cmtA, mtlA.

Logical definition
K02798+K02799+K02800
